Hippo, TGFB/SMAD, Wnt/Beta-Catenin, JAK/STAT, and NOTCH by Long Non-Coding RNAs in Pancreatic Cancer
Regulation of Hippo, TGFβ/SMAD, Wnt/β-Catenin, JAK/STAT, and NOTCH by Long Non-Coding RNAs in Pancreatic Cancer. Ammad Ahmad Farooqi, et al. Front Oncol. 2021;11:657965. PMC8220219, F1

Regulation of Hippo pathway. LATS1 mediated phosphorylation of YAP prevented its nuclear accumulation. However, (A) THAP9-AS1 inhibited LATS1 mediated phosphorylation of YAP and promoted its nuclear accumulation. YAP interacted with TEAD and transcriptionally upregulated THAP9-AS1. LINC01559 and UCA1 also inhibit phosphorylation of YAP and promote its nuclear accumulation. (B) UCA1 formed a complex with MOB1 and LATS1/2 and not only inhibited MOB1-mediated activation of LATS1/2 but also blocked phosphorylation of YAP. TGFβ/SMAD pathway is regulated by lncRNAs. Linc00462 enhanced the expression of TGFRI and TGFRII by interfering with miR-665-mediated targeting activity. DLEU2 also served as an oncogenic lncRNA and inhibited miR-455-mediated targeting of SMAD2.

Possible Homo sapiens genes, matched automatically to the figure's text: LATS1, LATS2, LINC01559, LINC00462, DLEU2
